Pathway: heme O biosynthesis
Organism: Xanthomonas campestris pv. campestris (strain 8004)

Class: Porphyrin-containing compound metabolism

Sub-pathway: heme O from protoheme
Step 1 of 1: Protoheme IX farnesyltransferase, gene cyoE (XC_3896), UniProt Q4UPT7, EC 2.5.1.141
  heme b + (2E,6E)-farnesyl diphosphate + H2O = Fe(II)-heme o + diphosphate [RHEA:28070]
  Location: Cell inner membrane; Multi-pass membrane protein
  Function: Converts heme B (protoheme IX) to heme O by substitution of the vinyl group on carbon 2 of heme B porphyrin ring with a hydroxyethyl farnesyl side group.
  Evidence for the pathway: by sequence model
